Reaction: Iridotrial <-> Deoxyloganin (SABIO-RK)
Pathways: Biosynthesis of secondary metabolites; Metabolic pathways; Monoterpenoid biosynthesis; Ubiquinone and other terpenoid-quinone biosynthesis
KEGG Reaction: R05090